Pathway figure: A mechanism by which DNA methylation of the Nanog promoter modulated the switch of non‐CSCs into CSCs under the control of the miRNA‐135 level
Paper: Methylation Status of the Nanog Promoter Determines the Switch between Cancer Cells and Cancer Stem Cells. Shupeng Liu, et al. Adv Sci (Weinh). 2020 Mar;7(5):1903035. PMC7055559, F5

Caption: Schematic illustration of a mechanism by which DNA methylation of the Nanog promoter modulated the switch of non‐CSCs into CSCs under the control of the miRNA‐135 level. The miR‐135a level, once elevated, lowered the methylation level of the CG5 site in the Nanog promoter by directly targeting DNMT1. SMYD4 bound to the unmethylated Nanog promoter to activate Nanog expression in Nanog‐negative tumor cells. miR‐135a expression was upregulated by elevated FOXM1, the latter was activated by TNF‐α administration. The TNFα/FOXM1/miR‐135a/DNMT1 pathway was involved in the conversion of non‐CSCs into CSCs.
